EC 5.1.3.32: L-rhamnose mutarotase (BRENDA)
Reaction: alpha-L-rhamnopyranose = beta-L-rhamnopyranose
Class: Isomerases > Racemases and epimerases > Acting on carbohydrates and derivatives
Synonyms: rhamnose 1-epimerase, RhaU, type-3 mutarotase, YiiL
MetaCyc pathways: L-rhamnose degradation I

Protein in Escherichia coli: rhaM (P32156) [Ryu 2004, Ryu 2005]
Natural substrates and products in Escherichia coli: alpha-L-rhamnopyranose -> beta-L-rhamnopyranose [Ryu 2004]
Substrates and products in Escherichia coli: alpha-L-rhamnopyranose -> beta-L-rhamnopyranose (the enzyme is specific for L-rhamnopyranose) [Ryu 2004]
Function in Escherichia coli: physiological function (gene deletion leads o decreased growth rate only in the presence of low concentrations of L-rhamnose, with no difference in growth rate between the wild-type and mutant strains when the concentration of L-rhamnose in the media is 0.2%. The maximum amount of growth and the lag phase time of the wild-type strain are higher and shorter, respectively, compared with those of the mutant) [Ryu 2005]
Variants in Escherichia coli: H22A (mutant does not fold properly) [Ryu 2005]; H22K (mutant does not fold properly) [Ryu 2005]; Y18A (mutant does not fold properly) [Ryu 2005]; Y18E (mutant does not fold properly) [Ryu 2005]; Y18F (binding affinity for L-rhamnose is comparable to that of the wild-type, no catalytic activity) [Ryu 2005]; Y18H (mutant does not fold properly) [Ryu 2005]
Subunits in Escherichia coli: the enzyme seems to require multimeric or dimeric structure for their enzymatic activity [Ryu 2004]
Crystal structure in Escherichia coli: in complex with L-rhamnose, to 1.8 A resolution. Protein is a locally asymmetric dimer and has a preference for the beta-form of L-rhamnose [Ryu 2005]
Names used in Escherichia coli: rhamnose 1-epimerase [Ryu 2004]; type-3 mutarotase [Ryu 2004]; YiiL [Ryu 2004]

Protein in Rhizobium leguminosarum: rhaM (Q7BSH1) [Richardson 2008]
Function in Rhizobium leguminosarum: physiological function (growth phenotype on L-rhamnose of a a gene deletion strain is slower than that of the wild-type strain, although the ultimate cell yields are equivalent. The transport of L-rhamnose into the cell and the rate of its phosphorylation are unaffected by the deletion) [Richardson 2008]
Subunits in Rhizobium leguminosarum: dimer (2 * 12000 and 2 * 14000, SDS-PAGE, 2 * 16595, mass spectrometry, 2 * 16595,calculated) [Richardson 2008]; mass spectrometry hows that enzyme exists predominantly as a dimer and that increasing ionization voltage causes its dissociation to a monomer [Richardson 2008]
Molecular weight in Rhizobium leguminosarum: 12000 Da (2 * 12000 and 2 * 14000, SDS-PAGE, 2 * 16595, mass spectrometry, 2 * 16595,calculated) [Richardson 2008]; 14000 Da (2 * 12000 and 2 * 14000, SDS-PAGE, 2 * 16595, mass spectrometry, 2 * 16595,calculated) [Richardson 2008]; 16595 Da (2 * 12000 and 2 * 14000, SDS-PAGE, 2 * 16595, mass spectrometry, 2 * 16595,calculated) [Richardson 2008]; 28000 Da (SDS-PAGE) [Richardson 2008]
Crystal structure in Rhizobium leguminosarum: to 1.6 A resolution. Structure shows a dimer in the asymmetric unit with a very similar structure to that of L-rhamnose mutarotase YiiL of Escherichia coli [Richardson 2008]
Cloning in Rhizobium leguminosarum: expresssion in Escherichia coli [Richardson 2008]
Names used in Rhizobium leguminosarum: RhaU [Richardson 2008]

References:
[Ryu 2004] Ryu, K.S.; Kim, C.; Kim, I.; Yoo, S.; Choi, B.S.; Park, C. NMR application probes a novel and ubiquitous family of enzymes that alter monosaccharide configuration (2004), J. Biol. Chem., 279, 25544-25548.
[Richardson 2008] Richardson, J.S.; Carpena, X.; Switala, J.; Perez-Luque, R.; Donald, L.J.; Loewen, P.C.; Oresnik, I.J. RhaU of Rhizobium leguminosarum is a rhamnose mutarotase (2008), J. Bacteriol., 190, 2903-2910.
[Ryu 2005] Ryu, K.S.; Kim, J.I.; Cho, S.J.; Park, D.; Park, C.; Cheong, H.K.; Lee, J.O.; Choi, B.S. Structural insights into the monosaccharide specificity of Escherichia coli rhamnose mutarotase (2005), J. Mol. Biol., 349, 153-162.